Phosphorylated RB Promotes Cancer Immunity by Inhibiting NF-κB Activation and PD-L1 Expression.
Source: Biofactoid, through Pathway Commons. Organism: Homo sapiens.
Pathway Commons derived these pairs by rule from the database's reactions. Any PMIDs belong to those reactions, and may not test the pair.

Relations between its molecules:
CDK4 changes the state of RB1 [PMID 1756735, 1826560, 1828392, 1828393, 1828394, 8246996 and 232 more].
CDK6 changes the state of RB1 [PMID 1756735, 1826560, 1828392, 1828393, 1828394, 8246996 and 221 more].
CDK4 controls phosphorylation of RB1 [PMID 1756735, 8449399, 8626527, 8805225, 9003781, 9010227 and 221 more].
CDK6 controls phosphorylation of RB1 [PMID 1756735, 8449399, 8626527, 8805225, 9003781, 9139732 and 210 more].
Each of NFKB2, RELA controls expression of CD274.
Found in complexes with one another: NFKB2, RELA [PMID 14743216, 15782119].

Genes (6): CD274, CDK4, CDK6, NFKB2, RB1, RELA